DCT
Type: protein
Organism: Homo sapiens
Identifier: P40126
Protein name: L-dopachrome tautomerase

Curated causal relations that act on it:
- MITF (Microphthalmia-associated transcription factor) increases the expression of DCT by transcriptional regulation (indirect).
  Evidence (PMID 22371403; Homo sapiens): MITF transcription factor regulates melanogenesis by activation of tyrosinase, TRP1 and TRP2 transcription.